# MFS;SLC;SLC18
Organism: Homo sapiens
Source: Almen2009, classes

Members (5):
MFSD8, MFSD9, SLC18A1, SLC18A2, SLC18B1